MMP14 (Homo sapiens): relations recorded in Comparative Toxicogenomics Database
Gene-to-gene relations here were derived automatically, often by joining two papers through a shared chemical. They need not mean that one gene acts on the other.

MMP14 changes the state of MMP2 [PMID 2269296, 7981201, 8314771, 8530478, 8804571, 18055817].
MMP14 controls expression of COL1A1 [PMID 18055817]; COL4A1 [PMID 18055817]; LAMA4 [PMID 18055817]; MUC5AC [PMID 19661247].
MMP14 has its expression controlled by ABCB4; EGF; IL1B [PMID 18570937]; NOG [PMID 27188386]; TGFB1 [PMID 30165855].
MMP14 has its state changed by CYP2C19 [PMID 19661247, 30500380]; CYP3A4 [PMID 19661247, 30500380]; MPO [PMID 19661247, 26262998]; SMOX [PMID 19661247, 23707493].
MMP14 is affected by 17beta-estradiol [PMID 17404688, 18692832, 18829229, 19484750, 22574217, 30165855]; 2-(2-amino-3-methoxyphenyl)chromen-4-one [PMID 19661247]; 4-Nerolidylcatechol [PMID 32334110]; 5'-(N(6)-L-lysine)-L-tyrosylquinone [PMID 24014025]; Aflatoxin B2 alpha [PMID 30157460]; Arsenic Trioxide [PMID 15962302, 21969006, 27039805]; BKM120 [PMID 36139627]; Bisphenol B [PMID 34186270]; CGP 52608 [PMID 28238834]; CGS-21680 [PMID 16783407]; Glucose [PMID 21367880]; Isoangustone A [PMID 21367880]; Lactic Acid [PMID 30851411]; Manganese [PMID 17043766]; N(alpha)-methyl-L-tryptophan [PMID 31054353]; Resveratrol [PMID 23557933]; Salinomycin [PMID 19682730]; Selenium [PMID 17390030]; Vanadium [PMID 19000753]; Y-27632 [PMID 30682444]; acrolein [PMID 19661247]; aflatoxin B1 [PMID 30157460]; ageladine A [PMID 21413800]; anthra[1,9-cd]pyrazol-6(2H)-one [PMID 19661247]; aristolochic acid A [PMID 33212167].
MMP14 is affected by artenimol [PMID 20152819]; barium(0) [PMID 23804419]; benzo[a]pyrene [PMID 27901495]; beta-aminopropionitrile [PMID 24014025]; biochanin A [PMID 16598420]; bisdemethoxycurcumin [PMID 18495463]; bisphenol A [PMID 25619500, 27685785, 35479511]; bisphenol F [PMID 34186270]; cadmium dichloride [PMID 26238599]; capsaicin [PMID 21462327]; carvone [PMID 37059214]; clozapine [PMID 36482696]; cobalt dichloride [PMID 19320972, 24386269]; curcumin [PMID 18495463]; cyclosporin A [PMID 20106945]; cysteamine [PMID 22532830]; demethoxycurcumin [PMID 18495463]; dorsomorphin [PMID 27188386]; doxorubicin [PMID 29803840]; estrogen [PMID 18570937]; ethylparaben [PMID 37690743]; genistein [PMID 15754008, 16598420, 22228119]; glycidyl methacrylate [PMID 36641056]; heparin [PMID 26476401]; ivermectin [PMID 32959892].
MMP14 is affected by matrix metalloproteinase inhibitor [PMID 24816914]; mercury dibromide [PMID 26272509, 27188386]; methylmercury chloride [PMID 28001369]; mifepristone [PMID 17584828]; mitomycin C [PMID 12760830]; panobinostat [PMID 26272509, 27188386]; phenylmercury acetate [PMID 26272509, 27188386]; phorbol 13-acetate 12-myristate [PMID 20152819, 20599481, 21354279]; piperine [PMID 21354279]; potassium dichromate [PMID 23718831]; progesterone [PMID 17404688, 18570937, 18692832, 18829229, 26604029]; silibinin [PMID 21969006]; silicon dioxide [PMID 23623845]; sodium arsenite [PMID 18569616, 24816914]; sotorasib [PMID 36139627]; sunitinib [PMID 31533062]; trametinib [PMID 36139627]; trichostatin A [PMID 28542535]; tyrphostin AG 1478 [PMID 19661247]; valproic acid [PMID 17292431, 20546886, 21427059, 25979313, 26272509, 27188386 and 1 more]; vorinostat [PMID 26272509, 27188386].
MMP14 is in a complex with RORA.